Ligand: sulpiride
Type: synthetic organic, approved drug

Targets:
carbonic anhydrase 1 [CA1] (inhibitor, inhibition; pKi 5.9; human; PMID 15686894)
carbonic anhydrase 12 [CA12] (inhibitor, inhibition; pKi 8.4; human; PMID 15686894)
carbonic anhydrase 7 [CA7] (inhibitor, inhibition; pKi 5.4; human; PMID 23965175)
D2 receptor [DRD2] (antagonist; pKi 7.2-7.9; human; PMID 7576010)
D3 receptor [DRD3] (antagonist; pKi 6.8-7.8; human; PMID 7576010)